Text mining of the figure suggests these Homo sapiens genes: XRCC4, LIG4, PAXX, BRCA1, RAD50, MRE11, PARP1, FEN1, LIG3, XRCC1, RAD51, PALB2, BLM, EXO1, DNA2, RAD52, LIG1
Text mining of the figure suggests these Mus musculus genes: Xrcc4, Lig4, Paxx, nt, Brca1, Rad50, Parp1, Fen1, Lig3, Xrcc1, Rad51, Palb2, Blm, Exo1, Dna2, Rad52, Lig1

Caption: DSB repair pathways. Choice of the pathway is initially determined by 53BP1 and BRCA1, with 53BP1 promoting NHEJ and BRCA1 stimulating HR. NHEJ begins with Ku70‐Ku80 heterodimer binding to the broken DNA ends, followed by trimming via endonuclease Artemis and final ligation step via the LIG4‐XRCC4‐XLF‐PAXX complex. In MMEJ (sometimes also known as aEJ or TMEJ), PARP1 promotes DNA end synapsis and POLθ recruitment. After annealing of the microhomologous sequences (2–20 base pairs), the XPF/ERCC1 complex removes the redundant 3′ flaps. Subsequent ligation is mediated by LIG3/XRCC1. HR is initiated by DSB sensing by the MRN complex. Facilitated by BRCA1 and CtIP, MRN performs a short‐range resection, followed by a more extensive resection by EXO1 and/or BLM with DNA2 nuclease with subsequent coating of the 3’ ssDNA overhangs by RPA. BRCA1‐PALB2‐BRCA2 complex promotes RAD51 filament assembly. At this point, the DNA can be extended in a template‐dependent manner via SDSA, which results in a non‐crossover gene conversion. Alternatively, the formation of the double Holliday junction can resolve either as a crossover or as a non‐crossover. In contrast to MMEJ, SSA requires long regions of homology (20–25 base pairs) between the resected DNA ends. Annealing of the complementary ssDNA is mediated by RAD52, while non‐homologous flaps are digested by the XPF/ERCC1 complex. DSB, double‐strand break; 53BP1, p53 binding protein 1; BRCA1/2, breast cancer gene 1/2; NHEJ, non‐homologous end joining; HR, homologous recombination; LIG3/4, ligase 3/4; XRCC1/4, Xray repair cross‐complementing protein 1/4; XLF ‐ X‐ray repair cross‐complementing protein‐like factor; PAXX, paralogue of X‐ray repair cross‐complementing protein and X‐ray repair cross‐complementing protein‐like factor; MMEJ, microhomology‐mediated end joining; aEJ, alternative end joining; TMEJ, theta‐mediated end joining; PARP1, poly(ADP‐ribose) polymerase 1; POLθ, polymerase θ; XPF, xeroderma pigmentosum complementation group F; ERCC1 ‐ excision repair cross‐complementation group 1; DSB, double‐stranded break; MRN, meiotic recombination 11: radiation sensitive 50: Nijmegen breakage syndrome 1; CtIP, C‐terminal interacting protein; EXO1, exonuclease 1; BLM, Bloom syndrome helicase; DNA2, DNA replication helicase/nuclease 2; ssDNA, single‐stranded DNA; RPA, replication protein A; PALB2, partner and localiser of BRCA2; RAD51/52, radiation sensitive 51/52; SDSA, synthesis‐dependent strand annealing. [Colour figure can be viewed at wileyonlinelibrary.com]
Paper: Impact of DNA damage response defects in cancer cells on response to immunotherapy and radiotherapy. Daniel Czajkowski, et al. J Med Imaging Radiat Oncol. 2022 Jun;66(4):546-559. PMC9321602, F1
Pathway figure: Impact of DNA damage response defects in cancer cells on response to immunotherapy and radiotherapy
